Organism: Arabidopsis thaliana
Source: PlantGSEA

Genes (53):
- GASA1 (GAST1 protein homolog 1)
- AT2G18193 (P-loop containing nucleoside triphosphate hydrolases superfamily protein)
- DSK2 (ubiquitin family protein)
- CAM2 (calmodulin 2)
- AT1G28135 (uncharacterized protein)
- PCK1 (phosphoenolpyruvate carboxykinase 1)
- HPL1 (hydroperoxide lyase 1)
- VSP2 (vegetative storage protein 2)
- PMDH2 (peroxisomal NAD-malate dehydrogenase 2)
- AT2G44300 (Bifunctional inhibitor/lipid-transfer protein/seed storage 2S albumin superfamily protein)
- TIR (toll/interleukin-1 receptor-like protein)
- TRA2 (Aldolase-type TIM barrel family protein)
- AT5G42050 (DCD (Development and Cell Death) domain protein)
- PDF1.2 (plant defensin 1.2)
- ERF14 (Ethylene-responsive element binding factor 14)
- PGIP2 (polygalacturonase inhibiting protein 2)
- CSLD2 (cellulose-synthase like D2)
- LTP3 (lipid transfer protein 3)
- EARLI1 (Bifunctional inhibitor/lipid-transfer protein/seed storage 2S albumin superfamily protein)
- SWEET10 (Nodulin MtN3 family protein)
- HOG1 (S-adenosyl-L-homocysteine hydrolase)
- VSP1 (vegetative storage protein 1)
- GSTF6 (glutathione S-transferase 6)
- AT2G34655 (uncharacterized protein)
- AT2G43590 (Chitinase family protein)
- MFP2 (multifunctional protein 2)
- FWA (FLOWERING WAGENINGEN)
- BGL2 (beta-1,3-glucanase 2)
- AAC1 (ADP/ATP carrier 1)
- ICL (isocitrate lyase)
- LOX2 (lipoxygenase 2)
- ABCC3 (multidrug resistance-associated protein 3)
- AMY1 (alpha-amylase-like protein)
- RNS1 (ribonuclease 1)
- BSMT1 (S-adenosyl-L-methionine-dependent methyltransferases superfamily protein)
- CSD1 (copper/zinc superoxide dismutase 1)
- BAM5 (beta-amylase 5)
- PR1 (pathogenesis-related protein 1)
- GAPC1 (glyceraldehyde-3-phosphate dehydrogenase C subunit 1)
- PNP-A (plant natriuretic peptide A)
- FLC (K-box region and MADS-box transcription factor family protein)
- LCR67 (low-molecular-weight cysteine-rich 67)
- ORS1 (ORGAN SIZE-like protein)
- ETR1 (Signal transduction histidine kinase, hybrid-type, ethylene sensor)
- AT1G75280 (NmrA-like negative transcriptional regulator family protein)
- PDF1.3 (plant defensin 1.3)
- CSLG2 (cellulose synthase like G2)
- ARGAH2 (Arginase/deacetylase superfamily protein)
- ERD5 (Methylenetetrahydrofolate reductase family protein)
- NRT1.7 (nitrate transporter 1.7)
- AZI1 (azelaic acid induced 1)
- PAL1 (PHE ammonia lyase 1)
- BGLU18 (beta glucosidase 18)

Positive expression of list of non-redundant genes that were  differentially expressed comparing flowering mutants to their near isogenic controls (TableS2 PubmedID:15908439)

Set: WILSON_FLOWERING-MUTANT/ISOGENIC-CONTROL_UP
The transition to flowering occurs at the shoot apex; however, most of the characterized genes that affect the timing of floral induction are expressed throughout the plant. To further our understanding of these genes and the flowering process, the vegetative molecular phenotypes of 16 Arabidopsis mutants associated with the major flowering initiation pathways were assayed using a 13,000 clone microarray under two different conditions that affect flowering. All mutants showed at least one change in gene expression other than the mutant flowering gene. Metabolism- and defence-related pathways were the areas with the most frequent gene expression changes detected in the mutants. Several genes such as EARLI1 were differentially expressed in a number of flowering mutants from different flowering pathways. Analysis of the promoter regions of genes differentially expressed identified common promoter elements, indicating some form of common regulation
Authors: Liming Lai and Xijin Ge
Collection: Literature
